iAM_Pb448: Fatty acid synthesis
Organism: Plasmodium berghei
1 reaction and 6 genes.
The model file names no subsystems; reactions are grouped by the subsystem or pathway that their identifiers have in BiGG, VMH, KEGG or MetaCyc, so a group may be only a fragment of its pathway.

- ATP + CoA + Decanoate (n-C10:0) → AMP + Decanoyl-CoA (n-C10:0CoA) + Diphosphate in the cytosol. Butyrate Coenzyme A Ligase, encoded by PBANKA_123990 or PBANKA_111870 or PBANKA_010470 or PBANKA_031180 or PBANKA_145330 or PBANKA_0311800.

Genes: PBANKA_123990, PBANKA_111870, PBANKA_010470, PBANKA_031180, PBANKA_145330, PBANKA_0311800